Pathway figure: Predicted biosynthetic pathway of P(3HB) from alginate in Cobetia sp
Paper: Cobetia sp. Bacteria, Which Are Capable of Utilizing Alginate or Waste Laminaria sp. for Poly(3-Hydroxybutyrate) Synthesis, Isolated From a Marine Environment. Hiroki Moriya, et al. Front Bioeng Biotechnol. 2020;8:974. PMC7479843, F4
Candidate Homo sapiens genes, from OCR of the figure and alias matching: VDAC1

Caption: Predicted biosynthetic pathway of P(3HB) from alginate in Cobetia sp. IU180733JP01 (5-11-6-3) and Cobetia sp. IU190790JP01 (5-25-4-2). PhaA, β-ketothiolase; PhaB, acetoacetyl-coenzyme A reductase; PhaC, PHA synthase.
